ARG1: innate immunity interactions
Curated in InnateDB. Organism: Homo sapiens.

ARG1 physically associates with ATG12 (physical association). anti tag coimmunoprecipitation, epithelial cell, embryonic kidney cell line, PMID 20562859
ARG1 physically associates with C12orf44 (physical association). anti tag coimmunoprecipitation, epithelial cell, embryonic kidney cell line, PMID 20562859
ARG1 physically associates with FLOT1 (physical association). pull down, PMID 17113085
ARG1 physically associates with GABARAP (physical association). anti tag coimmunoprecipitation, epithelial cell, embryonic kidney cell line, PMID 20562859
ARG1 physically associates with GABARAPL2 (physical association). anti tag coimmunoprecipitation, epithelial cell, embryonic kidney cell line, PMID 20562859
ARG1 physically associates with GBAS (physical association). anti tag coimmunoprecipitation, epithelial cell, embryonic kidney cell line, PMID 20562859
ARG1 physically associates with GOSR1 (physical association). anti tag coimmunoprecipitation, epithelial cell, embryonic kidney cell line, PMID 20562859
ARG1 physically associates with PDPK1 (physical association). anti tag coimmunoprecipitation, epithelial cell, embryonic kidney cell line, PMID 20562859
ARG1 physically associates with PRKAA1 (physical association). anti tag coimmunoprecipitation, epithelial cell, embryonic kidney cell line, PMID 20562859
ARG1 physically associates with PRKAB1 (physical association). anti tag coimmunoprecipitation, epithelial cell, embryonic kidney cell line, PMID 20562859
ARG1 physically associates with RAB24 (physical association). anti tag coimmunoprecipitation, epithelial cell, embryonic kidney cell line, PMID 20562859
ARG1 physically associates with ULK1 (physical association). anti tag coimmunoprecipitation, epithelial cell, embryonic kidney cell line, PMID 20562859
ARG1 physically associates with USP53 (physical association). anti tag coimmunoprecipitation, epithelial cell, embryonic kidney cell line, PMID 19615732
BMI1 physically associates with ARG1 (physical association). coimmunoprecipitation, epithelial cell, prostate gland, PMID 24457600